Organism: Homo sapiens

Regulation collected from pathway and interaction resources:
- ESR1 (Estrogen receptor) regulates transcription of [this gene product] [HTRIdb; PMID 18414489]
- MYC (Myc proto-oncogene protein) induces transcription of [this gene product] [HTRI, HTRIdb, DoRothEA confidence D; PMID 12747840]
- Binding partners, no direction known: BZW2 [HINT, SPIKE; PMID 17353931, 33961781]

Intercellular roles and location: intracellular

Target: BZW1
Identifier: Q7L1Q6
Protein name: eIF5-mimic protein 2